KRT33B: innate immunity interactions
Curated in InnateDB. Organism: Homo sapiens.

- AQP1 interacts with KRT33B (physical association). two hybrid, PMID 25416956